Complex: Aip1-Ire1-Traf2, ER stress induced complex
Species: Mus musculus
Database: CORUM
Functions: response to endoplasmic reticulum stress
Purification: coimmunoprecipitation
Reference: PMID 18281285

Subunits (3):
- Traf2 (TNF receptor-associated factor 2): TNF receptor-associated factor 2
- Ern1 (endoplasmic reticulum to nucleus signalling 1): Serine/threonine-protein kinase/endoribonuclease IRE1
- Dab2ip (disabled 2 interacting protein): Disabled homolog 2-interacting protein
